MNXR170113: reaction in the MetaNetX namespace

Reaction: H(+) (MNXM1) + pyridinestrone carboxylate (MNXM745312) + 2 H2O (WATER) = NH4(+) (MNXM729302) + (2Z,10Z)-3-hydroxy-5,17-dioxo-4,5-secoestra-2,10-diene-3-oate (MNXM745299)
Mass and charge balanced.
Compounds:
- H(+) (MNXM1; mnx:PROTON), H, charge 1, SMILES [H+]
- pyridinestrone carboxylate (MNXM745312; chebi:137549), C18H20NO3, charge -1, SMILES C[C@]12CC[C@@H]3C4=C(CC[C@H]3[C@@H]1CCC2=O)N=C(C(=O)[O-])C=C4
- H2O (WATER; mnx:WATER), H2O, charge 0, SMILES [H]O[H]
- NH4(+) (MNXM729302; chebi:28938), H4N, charge 1, SMILES [H][N+]([H])([H])[H]
- (2Z,10Z)-3-hydroxy-5,17-dioxo-4,5-secoestra-2,10-diene-3-oate (MNXM745299; chebi:137521), C18H21O5, charge -1, SMILES C[C@]12CC[C@@H]3/C(=C/C=C(\O)C(=O)[O-])C(=O)CC[C@H]3[C@@H]1CCC2=O

The same reaction in each source database:
- Rhea 53664: (2Z,10Z)-3-hydroxy-5,17-dioxo-4,5-secoestra-2,10-diene-3-oate + NH4(+) = pyridinestrone carboxylate + 2 H2O + H(+)
